Aquaporin-3 (AQP3, UniProt Q92482)

Organism: Homo sapiens

Transport:
Water: Cytosol => Extracellular Space; transporter in Kidney, Basal Cell Membrane
Water: Extracellular Space => Cytosol; transporter in Apical cell membrane

Function:
Water channel required to promote glycerol permeability and water transport across cell membranes. Acts as a glycerol transporter in skin and plays an important role in regulating SC (stratum corneum) and epidermal glycerol content. Involved in skin hydration, wound healing, and tumorigenesis. Provides kidney medullary collecting duct with high permeability to water, thereby permitting water to move in the direction of an osmotic gradient. Slightly permeable to urea and may function as a water and urea exit mechanism in antidiuresis in collecting duct cells. It may play an important role in gastrointestinal tract water transport and in glycerol metabolism